Polypeptide chain elongation in Thermotoga petrophila (strain ATCC BAA-488 / DSM 13995 / JCM 10881 / RKU-1)

Class: Protein biosynthesis

Member: Elongation factor P, gene efp (Tpet_1051), UniProt A5ILJ5
  Location: Cytoplasm
  Function: Involved in peptide bond synthesis. Stimulates efficient translation and peptide-bond synthesis on native or reconstituted 70S ribosomes in vitro. Probably functions indirectly by altering the affinity of the ribosome for aminoacyl-tRNA, thus increasing their reactivity as acceptors for peptidyl transferase.
  Evidence for the pathway: by sequence model
